Relations of Homo sapiens PSMB8-AS1 in Comparative Toxicogenomics Database, through Pathway Commons

PSMB8-AS1 is affected by 2-palmitoylglycerol [PMID 37199045]; Delta(9)-tetrahydrocannabinol [PMID 32103029]; all-trans-retinoic acid [PMID 33167477]; cisplatin [PMID 27392435]; nickel atom [PMID 24768652, 25583101].